Organism: Homo sapiens

Complexes listed under this subunit:
1. [this subunit] x2 [PDB; PDB:7qq6, PDB:7qwk, PDB:7e2m, PDB:8t7t, PDB:6n3l]

Subunit: EIF2AK4